MNXR200683: reaction in the MetaNetX namespace

Reaction: Na(+) [side 1] + a nucleoside [side 1] = Na(+) [side 2] + a nucleoside [side 2]
Mass and charge balanced. Transport between compartments.

The same reaction in each source database:
- MetaCyc TRANS-RXN-1537: a nucleoside [outside] + Na+ [outside] => a nucleoside [inside] + Na+ [inside]
